LY96
Organism: Homo sapiens
Protein name: Lymphocyte antigen 96

Ligands in cell-cell communication lists:
- BGN (Biglycan): listed by CellTalkDB, EMBRACE (via LIANA), LIANA consensus, LRdb, OmniPath ligrecextra, Ramilowski 2015, iTALK; putative; PMID 32196115
- SFTPD (Pulmonary surfactant-associated protein D): listed by CellTalkDB, ConnectomeDB2025, LIANA consensus, LRdb, OmniPath ligrecextra, Ramilowski 2015, iTALK; putative; PMID 18991397, 18990700
- HMGB1 (High mobility group protein B1): listed by ConnectomeDB2025, NicheNet v1; predicted; PMID 25559892
- CIRBP (Cold-inducible RNA-binding protein): listed by ConnectomeDB2025; inferred from the human pair; PMID 24097189
- HSP90B1 (Endoplasmin): listed by ConnectomeDB2025; PMID 11912201
- S100A8 (Protein S100-A8): listed by ConnectomeDB2025; PMID 17767165
- SFTPA1 (Pulmonary surfactant-associated protein A1): listed by ConnectomeDB2025; PMID 16754682